Organism: Homo sapiens
Source: DIANA-TarBase

Experimentally supported targets (92):
- BCL9L (BCL9 like)
- SLC4A7 (solute carrier family 4 member 7)
- SLC25A3 (solute carrier family 25 member 3)
- EEF1G (eukaryotic translation elongation factor 1 gamma)
- FN1 (fibronectin 1)
- FOSL2 (FOS like 2, AP-1 transcription factor subunit)
- WASF3 (WASP family member 3)
- MAP1B (microtubule associated protein 1B)
- GREM1 (gremlin 1, DAN family BMP antagonist)
- PATL1 (PAT1 homolog 1, processing body mRNA decay factor)
- SPRED2 (sprouty related EVH1 domain containing 2)
- SLC2A3 (solute carrier family 2 member 3)
- SRGAP1 (SLIT-ROBO Rho GTPase activating protein 1)
- MATCAP1 (microtubule associated tyrosine carboxypeptidase 1)
- TWIST2 (twist family bHLH transcription factor 2)
- PITPNM2 (phosphatidylinositol transfer protein membrane associated 2)
- CCNI (cyclin I)
- PAK2 (p21 (RAC1) activated kinase 2)
- SERBP1 (SERPINE1 mRNA binding protein 1)
- PCSK7 (proprotein convertase subtilisin/kexin type 7)
- PYROXD1 (pyridine nucleotide-disulphide oxidoreductase domain 1)
- WDR1 (WD repeat domain 1)
- PRSS23 (serine protease 23)
- CD276 (CD276 molecule)
- PLA2G12A (phospholipase A2 group XIIA)
- TRIM59 (tripartite motif containing 59)
- PTK2 (protein tyrosine kinase 2)
- TRPC4AP (transient receptor potential cation channel subfamily C member 4 associated protein)
- AHNAK (AHNAK nucleoprotein)
- TRIP12 (thyroid hormone receptor interactor 12)
- SUSD6 (sushi domain containing 6)
- EID3 (EP300 interacting inhibitor of differentiation 3)
- HLA-A (major histocompatibility complex, class I, A)
- VCL (vinculin)
- CFL2 (cofilin 2)
- TGOLN2 (trans-golgi network protein 2)
- TEX10 (testis expressed 10)
- ITGB5 (integrin subunit beta 5)
- CNNM2 (cyclin and CBS domain divalent metal cation transport mediator 2)
- MYADM (myeloid associated differentiation marker)
- FBXO34 (F-box protein 34)
- ACTN1 (actinin alpha 1)
- KLHL2 (kelch like family member 2)
- ARFGEF2 (ARF guanine nucleotide exchange factor 2)
- TRAM2 (translocation associated membrane protein 2)
- ZBED1 (zinc finger BED-type containing 1)
- IFNLR1 (interferon lambda receptor 1)
- ENTPD7 (ectonucleoside triphosphate diphosphohydrolase 7)
- ZNFX1 (zinc finger NFX1-type containing 1)
- PWWP2A (PWWP domain containing 2A)
- VCPIP1 (valosin containing protein interacting protein 1)
- NXF1 (nuclear RNA export factor 1)
- ENDOD1 (endonuclease domain containing 1)
- PUM2 (pumilio RNA binding family member 2)
- EHBP1 (EH domain binding protein 1)
- TRAM1 (translocation associated membrane protein 1)
- MSH6 (mutS homolog 6)
- EMP1 (epithelial membrane protein 1)
- HEXIM1 (HEXIM P-TEFb complex subunit 1)
- GNB1 (G protein subunit beta 1)
- COL1A1 (collagen type I alpha 1 chain)
- CNOT1 (CCR4-NOT transcription complex subunit 1)
- SLC31A1 (solute carrier family 31 member 1)
- CALU (calumenin)
- LAMA4 (laminin subunit alpha 4)
- SAT1 (spermidine/spermine N1-acetyltransferase 1)
- PRDX1 (peroxiredoxin 1)
- PRKAG2 (protein kinase AMP-activated non-catalytic subunit gamma 2)
- CDC27 (cell division cycle 27)
- STT3A (STT3 oligosaccharyltransferase complex catalytic subunit A)
- BAG6 (BAG cochaperone 6)
- PAPSS2 (3'-phosphoadenosine 5'-phosphosulfate synthase 2)
- MAVS (mitochondrial antiviral signaling protein)
- GOPC (golgi associated PDZ and coiled-coil motif containing)
- RNF19A (ring finger protein 19A, RBR E3 ubiquitin protein ligase)
- DDX5 (DEAD-box helicase 5)
- AGFG1 (ArfGAP with FG repeats 1)
- FREM2 (FRAS1 related extracellular matrix 2)
- CHAMP1 (chromosome alignment maintaining phosphoprotein 1)
- HYLS1 (HYLS1 centriolar and ciliogenesis associated)
- PPP1R9A (protein phosphatase 1 regulatory subunit 9A)
- TPM3 (tropomyosin 3)
- ACTN4 (actinin alpha 4)
- DDX6 (DEAD-box helicase 6)
- SYNJ2 (synaptojanin 2)
- EPB41L1 (erythrocyte membrane protein band 4.1 like 1)
- DDR2 (discoidin domain receptor tyrosine kinase 2)
- ZYX (zyxin)
- MAPK14 (mitogen-activated protein kinase 14)
- ITPRIPL2 (ITPRIP like 2)
- PSMA6 (proteasome 20S subunit alpha 6)
- MYLK (myosin light chain kinase)

microRNA: hsa-miR-539-5p
